Curated chemical-gene interactions, Comparative Toxicogenomics Database
Organism: Rattus norvegicus

The compound results in increased expression of protein:
- Cyp1a1, Cyp1a2, Cyp2e1 (PMID 10096430)

The compound affects the expression of protein:
- Cyp2b1 (PMID 10096430)

The compound affects the expression of:
- Ptgs2 (PMID 28364781)

Effects on cell and tissue processes:
- the compound affects glutathione metabolic process (PMID 28364781)
- [the compound affects glutathione metabolic process] which results in decreased abundance of Glutathione (PMID 28364781)
- the compound affects L-ascorbic acid metabolic process (PMID 28364781)
- [the compound affects L-ascorbic acid metabolic process] which results in decreased abundance of Ascorbic Acid (PMID 28364781)
- the compound results in increased lipid oxidation (PMID 28364781)
- [the compound results in increased lipid oxidation] which results in increased abundance of Malondialdehyde (PMID 28364781)
- the compound results in increased positive regulation of DNA catabolic process, in Liver (PMID 28364781)
- the compound results in increased positive regulation of DNA catabolic process, in Kidney (PMID 28364781)
- the compound results in decreased positive regulation of glutathione peroxidase activity, in Kidney (PMID 28364781)
- the compound results in increased positive regulation of glutathione peroxidase activity, in Liver (PMID 28364781)
- the compound results in increased positive regulation of hydrogen peroxide biosynthetic process (PMID 28364781)
- the compound results in decreased positive regulation of superoxide dismutase activity, in Kidney (PMID 28364781)
- the compound results in increased positive regulation of superoxide dismutase activity, in Liver (PMID 28364781)
- the compound results in increased protein oxidation (PMID 28364781)

Compound: Thiophanate (MeSH D013875)
